Reaction: neopentalenolactone E [side 1] + H(+) [side 2] + ADP [side 2] + phosphate [side 2] = neopentalenolactone E [side 2] + ATP [side 2] + H2O [side 2]
Mass and charge balanced. Transport between compartments.

The same reaction in each source database:
- ModelSEED: H2O [inside] + ATP [inside] + neopentalenolactone E [inside] = ADP [inside] + Phosphate [inside] + H+ [inside] + neopentalenolactone E [outside]

Names: xenobiotic-transporting ATPase; 3.6.3.44-RXN.ce.metaexp.CPD-13638_CPD-13638; ATP phosphohydrolase (steroid-exporting); ATP phosphohydrolase (xenobiotic-exporting); MDR protein; P-glycoprotein; PDR protein; multidrug-resistance protein; pleiotropic-drug-resistance protein; steroid-transporting ATPase
EC numbers: 3.6.3.44 (Transferred entry: 7.6.2.2)
Source identifiers: ModelSEED rxn18753
MetaNetX MNXR175056
